Organism: Marinobacter sp. ELB17
Source: RegPrecise 3
Regulator type: RNA regulatory element
Size: 5 genes in 2 operons
Method: comparative genomics reconstruction; positions are relative to the first gene's start codon

Regulated operons:
Operon thiP-thiQ
  Element: GCCTTTCTCAACGGG... at -371 (score 61.1)
  thiP (MELB17_12481): Thiamin ABC transporter, permease component
  thiQ (MELB17_12476): Thiamin ABC transporter, ATPase component
Operon oarX-MELB17_01460-thiG
  Element: GGCTCGACACGGGGT... at -143 (score 59.4)
  oarX (MELB17_01455): Thiamin-related 3-oxoacyl-[acyl-carrier protein] reductase OarX
  MELB17_01460: nitrilotriacetate monooxygenase component A
  thiG (MELB17_01465): Thiazole biosynthesis protein ThiG

Regulon: TPP regulon
Biological process: Thiamine biosynthesis
Effector: Thiamine pyrophosphate
Regulator family: RF00059
Regulog: TPP - Oceanospirillales/Alteromonadales
